Indenolol
KEGG drug group DG01323

[Class]
Cardiovascular agent
DG01466  Adrenergic receptor antagonist
DG01464  beta-Adrenergic receptor antagonist (Beta blocker)
DG01653  Antiarrhythmics
DG01806  Class II antiarrhythmic agent

[Members]
D08078  Indenolol (INN)
D01958  Indenolol hydrochloride (JP19)
